Level of organisation: Tissue
Component: process retinoic acid biosynthetic process (GO:0002138), object all-trans-retinoic acid (CHEBI:15367), action decreased
Upstream events: Decreased, ALDH1A (RALDH) enzyme activity
Downstream events: Disrupted, initiation of meiosis of oogonia in the ovary; Decreased, Retinoic Acid Receptor Activation; Disruption, Progenitor cells of second heart field
Taxa (evidence): mouse (high), rat (high), human (high), Vertebrates (moderate)
Life stages: All life stages (moderate)
Sex: Male (high), Female (high)

Name: Decreased, all-trans retinoic acid (atRA) concentration
Key event 1881, AOP-Wiki

Part of:
- Decreased ALDH1A (RALDH) activity leading to decreased fertility via disrupted meiotic initiation of fetal oogonia (AOP 398, as key event)
- Inhibition of RALDH2 causes reduced all-trans retinoic acid levels, leading to transposition of the great arteries (AOP 436, as key event)

How it works:
All-trans retinoic acid (atRA) is the active form of vitamin A/all-trans retinol and is involved in regulating a large number of developmental processes (Bushue & Wan, 2010a; Ghyselinck & Duester, 2019). Although 9-cis RA and 13-cis RA are other metabolic derivatives of vitamin A, atRA is generally considered the primary active metabolite during development, mainly acting as a short-range paracrine signaling molecule (Cunningham & Duester, 2015). atRA exerts dose-dependent effects on morphogenesis, so disruption to atRA concentrations during development can lead to malformations in numerous tissues and organs. During development the spatiotemporal regulation of atRA concentrations in target tissues is tightly controlled by a balance of synthesis and degradation enzymes (Kedishvili, 2013).
Cellular atRA synthesis starts by oxidation of vitamin A to retinaldehyde (RAL) by retinol dehydrogenase-10 (RDH10). RAL is then irreversibly converted to atRA by RAL dehydrogenases (ALDH1A1, ALD1A2, or ALDH1A3). To maintain appropriate retinoid levels in tissues, RAL can be converted back to retinol by enzymatic reactions; further retinoid levels can be controlled by enzymatic degradation of atRA by the cytochrome P450 enzymes CYP26A1, CYP26B1, or CYP26C1, which are differentially expressed throughout the mammalian body (Isoherranen & Zhong, 2019; Shimozono et al, 2013). Inhibition/disruption of any of the enzymes of the atRA synthesis pathway, or increased expression of the atRA degradation enzymes can lead to decreased concentrations of atRA in target cells (Kedishvili, 2013).
The atRA functions as a ligand for the nuclear retinoic acid receptors (RARs), which form heterodimers with the retinoid X receptors (RXRs); the atRA:RAR:RXR complex then binds to retinoic acid response elements (RAREs) upstream of target genes, leading to activation or repression of gene expression in target cells (Chambon, 1996; le Maire et al, 2019). The type and number of RAR/RXRs differ between evolutionary distant animals, but functionally they are all involved in the regulation of development (Gutierrez-Mazariegos et al, 2014).

How it is measured or detected:
Direct measurements of atRA in serum (humans, animals) can be performed by various chromatographic methods (Gundersen, 2006), including high performance liquid chromatography (HPLC) or liquid chromatography-tandem mass spectrometry (LC-MS) (Morgenstern et al, 2021).
Indirect measurements in cells and animal models can be performed with reporter assays utilizing RAR-RXR-RARE or RXR-RXR-RARE promoter elements, which are activated by atRA, driving expression of reporter proteins. These reporter assays can detect the presence of atRA in tissues in a semi-quantitative manner. Examples include reporter mouse lines (Carlsen et al, 2021; Rossant et al, 1991; Solomin et al, 1998), reporter cell lines (Wagner et al, 1992) and transient transfection of constructs for in vitro cell-based assays (Chassot et al, 2020).

Taxonomic applicability:
The retinoid signaling system is highly conserved across animal species (Bushue & Wan, 2010b; Rhinn & Dollé, 2012). atRA acts as a ligand for the nuclear retinoic acid (RAR) receptors, which upon activation regulate gene transcription in target cells. The type and number of RARs differ between evolutionary distant animals, but functionally they are all involved in the regulation of development.

References:
Arnold SLM, Kent T, Hogarth CA, Griswold MD, Amory JK, Isoherranen N (2015) Pharmacological inhibition of ALDH1A in mice decreases all-trans retinoic acid concentrations in a tissue specific manner. Biochem Pharmacol 95: 177-192
Bushue N, Wan YJ (2010a) Retinoid pathway and cancer therapeutics. Adv Drug Deliv Rev 62: 1285-1298
Bushue N, Wan YJY (2010b) Retinoid pathway and cancer therapeutics. Adv Drug Deliv Rev 62: 1285-1298
Carlsen H, Ebihara K, Kuwata NH, Kuwata K, Aydemir G, Ruhl R, Blomhoff R (2021) A transgenic reporter mouse model for in vivo assessment of retinoic acid receptor transcriptional activation. Int J Vitam Nutr Res: 1-13
Chambon P (1996) A decade of molecular biology of retinoic acid receptors. FASEB J 10: 940-954
Chassot AA, Le Rolle M, Jolivet G, Stevant I, Guigonis JM, Da Silva F, Nef S, Pailhoux E, Schedl A, Ghyselinck NB, Chaboissier MC (2020) Retinoic acid synthesis by ALDH1A proteins is dispensable for meiosis initiation in the mouse fetal ovary. Sci Adv 6: eaaz1261
Cunningham TJ, Duester G (2015) Mechanisms of retinoic acid signalling and its roles in organ and limb development. Nat Rev Mol Cell Biol 16: 110-123
Deltour L, Ang HL, Duester G (1996) Ethanol inhibition of retinoic acid synthesis as a potential mechanism for fetal alcohol syndrome. FASEB J 10: 1050-1057
Ghyselinck NB, Duester G (2019) Retinoic acid signaling pathways. Development 146
Gundersen TE (2006) Methods for detecting and identifying retinoids in tissue. J Neurobiol 66: 631-644
Gutierrez-Mazariegos J, Schubert M, Laudet V (2014) Evolution of retinoic acid receptors and retinoic acid signaling. Subcell Biochem 70: 55-73
Isoherranen N, Zhong G (2019) Biochemical and physiological importance of the CYP26 retinoic acid hydroxylases. Pharmacol Ther 204: 107400
Kedishvili NY (2013) Enzymology of retinoic acid biosynthesis and degradation. J Lipid Res 54: 1744-1760
Le HGT, Dowling JE, Cameron DJ (2012) Early retinoic acid deprivation in developing zebrafish results in microphthalmia. Vis Neurosci 29: 219-228
le Maire A, Teyssier C, Balaguer P, Bourguet W, Germain P (2019) Regulation of RXR-RAR Heterodimers by RXR- and RAR-Specific Ligands and Their Combinations. Cells 8
Morgenstern J, Fleming T, Kliemank E, Brune M, Nawroth P, Fischer A (2021) Quantification of All-Trans Retinoic Acid by Liquid Chromatography-Tandem Mass Spectrometry and Association with Lipid Profile in Patients with Type 2 Diabetes. Metabolites 11
Rhinn M, Dollé P (2012) Retinoic acid signalling during development. Development 139: 843-858
Rossant J, Zirngibl R, Cado D, Shago M, Giguere V (1991) Expression of a retinoic acid response element-hsplacZ transgene defines specific domains of transcriptional activity during mouse embryogenesis. Genes Dev 5: 1333-1344
Shimozono S, Iimura T, Kitaguchi T, Higashijima S, Miyawaki A (2013) Visualization of an endogenous retinoic acid gradient across embryonic development. Nature 496: 363-366
Solomin L, Johansson CB, Zetterstrom RH, Bissonnette RP, Heyman RA, Olson L, Lendahl U, Frisen J, Perlmann T (1998) Retinoid-X receptor signalling in the developing spinal cord. Nature 395: 398-402
Wagner M, Han B, Jessell TM (1992) Regional differences in retinoid release from embryonic neural tissue detected by an in vitro reporter assay. Development 116: 55-66